iECs_1301: Tryptophan metabolism
Organism: Escherichia coli O157:H7 str. Sakai
1 reaction and 1 gene.

1. Tryptophan transaminase (TRPTA), EC 2.6.1.27
   2-Oxoglutarate + L-Tryptophan <=> L-Glutamate + Indolepyruvate C11H8NO3  (cytosol)
   Genes: ECs5036
   Rhea 14095, 14094; KEGG R00684; MetaNetX MNXR104947